cGAS-STING Signaling Pathway and Liver Disease: From Basic Research to Clinical Practice
cGAS-STING Signaling Pathway and Liver Disease: From Basic Research to Clinical Practice. Bangjie Chen, et al. Front Pharmacol. 2021;12:719644. PMC8416453, F2

Interaction between cGAS-STING signaling pathway and HBV infection. On the one hand, cGAS-STING signaling either produces IFN by activating downstream TLR3 or further activates NF-κB signaling pathway to inhibit intrahepatic HBV replication. On the other hand, HBsAg, HBeAg, or HBV virions inhibit TLR-induced antiviral activity of hepatocytes by suppressing the activation of IRF-3 and NF-κB.
